ephedrine biosynthesis

10 reactions in ModelSEED biochemistry, ordered through shared intermediates.

1. L-phenylalanine ammonia-lyase (trans-cinnamate-forming) (rxn00495): L-Phenylalanine <=> NH3 + (E)-Cinnamate. EC 4.3.1.24, 4.3.1.25, 4.3.1.5; dG'0 -1.0 +/- 0.2 kcal/mol (openTECR)
2. R01426 (rxn01039): 2 H2O + NAD + (E)-Cinnamate => NADH + Acetate + 2 H+ + Benzoate
3. R08466 (rxn12111): Norephedrine => 2 H+ + Cathinone. dG'0 -7.3 +/- 0.5 kcal/mol (eQuilibrator)
4. R09089 (rxn15956): Cathinone => Pyruvophenone. EC 2.6.1.-
5. R09088 (rxn15955): CO2 + Pyruvophenone => Pyruvate + Benzoate
6. S-Adenosyl-L-methionine:norephedrine N-methyltransferase (rxn12112): S-Adenosyl-L-methionine + Norephedrine <=> S-Adenosyl-homocysteine + H+ + Ephedrine. EC 2.1.1.-
7. S-Adenosyl-L-methionine:norephedrine N-methyltransferase (rxn39903): S-Adenosyl-L-methionine + (-)-Norephedrine <=> S-Adenosyl-homocysteine + H+ + Ephedrine
8. unnamed reaction (rxn47966): (-)-Norephedrine + Acceptor <=> Cathinone + Donor-H2
9. RXN-9340.c (rxn25506): Cathinone + Donor-H2 <=> Cathine + Acceptor
10. S-Adenosyl-L-methionine:D-cathine N-methyltransferase (rxn12110): S-Adenosyl-L-methionine + Cathine <=> S-Adenosyl-homocysteine + H+ + (+)-Pseudoephedrine. EC 2.1.1.-

Classes: Alkaloid Biosynthesis; Nitrogen-Containing Secondary Compound Biosynthesis; Secondary Metabolite Biosynthesis